# 2-Amino-3-Carboxymuconate Semialdehyde Degradation (SMP0121131, PW122411)

Organism: Homo sapiens
Category: Metabolite Pathway / Metabolic

## Description
This pathway is part of a major route of the degradation of L-tryptophan. It begins with 2-amino-3-carboxymuconate-6-semialdehyde which is generated from L-tryptophan degradation. The 2-amino-3-carboxymuconate-6-semialdehyde first is acted upon by a decarboxylase, forming 2-aminomuconic acid semialdehyde, which is then dehydrogenated by 2-aminomuconic semialdehyde dehydrogenase to form 2-aminomuconic acid. An unknown protein forms a 2-aminomuconate deaminase which forms (3E)-2-oxohex-3-enedioate, and a second unknown protein forms a 2-aminomuconate reductase, which forms oxoadipic acid from (3E)-2-oxohex-3-enedioate. Finally, within the mitochondria, oxoadipic acid is dehydrogenated and a coenzyme A is attached by the organelle’s oxoglutarate dehydrogenase complex, forming glutaryl-CoA. Glutaryl-CoA can then be further degraded.

## Reactions and transport
1. Hydrogen Ion + 2-Amino-3-carboxymuconic acid semialdehyde => 2-Aminomuconic acid semialdehyde + Carbon dioxide; enzyme: 2-amino-3-carboxymuconate-6-semialdehyde decarboxylase (ACMSD); in Cytosol
2. NAD + 2-Aminomuconic acid semialdehyde + Water => Hydrogen Ion + NADH + 2-Aminomuconic acid; enzyme: 2-aminomuconic semialdehyde dehydrogenase (ALDH8A1); EC 1.2.1.32; in Cytosol
3. 2-Aminomuconic acid + Water => Ammonium + (3E)-2-oxohex-3-enedioate; EC 3.5.99.5
4. NADH + Hydrogen Ion + (3E)-2-oxohex-3-enedioate => Oxoadipic acid + NAD; EC 1.1.1.-
5. NAD + Coenzyme A + Oxoadipic acid => Carbon dioxide + Glutaryl-CoA + NADH; enzyme: Oxoglutarate dehydrogenase complex (DLST, DLD, DHTKD1); EC 1.2.4.2; in Mitochondrion

## Linked pathways
Glutaryl-CoA degradation via Glutaryl-CoA; L-tryptophan degradation via 2-Amino-3-carboxymuconic acid semialdehyde

## Proteins
2-aminomuconic semialdehyde dehydrogenase (ALDH8A1, Q9H2A2); 2-amino-3-carboxymuconate-6-semialdehyde decarboxylase (ACMSD, Q8TDX5); Probable 2-oxoglutarate dehydrogenase E1 component DHKTD1, mitochondrial (DHTKD1, Q96HY7); Dihydrolipoyl dehydrogenase, mitochondrial (DLD, P09622); Dihydrolipoyllysine-residue succinyltransferase component of 2-oxoglutarate dehydrogenase complex, mitochondrial (DLST, P36957)

## Metabolites
(3E)-2-oxohex-3-enedioate; 2-Amino-3-carboxymuconic acid semialdehyde; 2-Aminomuconic acid; 2-Aminomuconic acid semialdehyde; Ammonium; Carbon dioxide; Coenzyme A; Glutaryl-CoA; Hydrogen Ion; NAD; NADH; Oxoadipic acid; Water

## References
PMID 16267312, PMID 23141293, PMID 12140278, PMID 14275130, PMID 19942660, PMID 12620844, PMID 17288562, PMID 9721300, PMID 9573204, PMID 15815621, PMID 15489334, PMID 11007799